Protein complexes predicted from mass spectrometry experiments, hu.MAP 3.0, confidence level 1 of 6 (1 is the highest)
Organism: Homo sapiens
Each line gives the genes, then the name.

AP2A2, AP2A1, EPS15, AP2S1, AP2B1, CLINT1, ITSN1, AAGAB, ARFGAP1, STON2, CCDC32, NECAP2, ITSN2, EPS15L1 -> Complex 05120.1
GMPR, GMPR2 -> Complex 05121.1
ZBTB43, ZIC2, TTC23, NAGK -> Complex 05122.1
POP1, NOP58 -> Complex 05123.1
MANEA, MANEAL -> Complex 05124.1
STX1A, FAM9C -> Complex 05125.1
FZD5, OTUD6A, SLC35B4, GPR21 -> Complex 05126.1
ENTPD5, STC2, LYZL2 -> Complex 05127.1
KCTD16, KCTD12 -> Complex 05128.1
SEC61B, SLC25A3 -> Complex 05129.1
RBMS3, NLN -> Complex 05130.1
CCDC184, HEATR5A, C21orf91, FEZ2, SCOC, TBC1D30 -> Complex 05131.1
INTS6L, NABP2 -> Complex 05132.1
NR3C1, AR -> Complex 05133.1
UTP14C, UTP14A, PNO1 -> Complex 05134.1
SMCHD1, TSHB, CBLIF, LRIF1 -> Complex 05135.1
FGF1, SDC4, GPC1, TGFBR3, CEACAM7, HBEGF -> Complex 05136.1
NUDT14, HSPA14, DNAJC2 -> Complex 05137.1
UBE2A, UBE2B -> Complex 05138.1
NCK1, TNK2, PIK3AP1, WIPF2 -> Complex 05139.1
SCRN1, LACTB2 -> Complex 05140.1
MAP4K3, FCRL3 -> Complex 05141.1
FMOD, CCDC181, CEMIP -> Complex 05142.1
E9PL57, MDP1 -> Complex 05143.1
PRODH, SLC23A3 -> Complex 05144.1
RBIS, MRPL34 -> Complex 05145.1
Q0VAA5, KIF26A -> Complex 05146.1
CYP2E1, PWWP3A, RMDN1 -> Complex 05147.1
ERI1, RAMAC -> Complex 05148.1
FAM89B, SPRR3 -> Complex 05149.1
DDA1, DCAF1 -> Complex 05150.1
GRTP1, PPTC7, RTN4IP1 -> Complex 05151.1
HGSNAT, NRN1 -> Complex 05152.1
UBA52, NEXN -> Complex 05153.1
FAT4, PCDHGA11 -> Complex 05154.1
CHN1, CHN2 -> Complex 05155.1
VIM, KRT7, IDE, NES -> Complex 05156.1
LTA, MSX2, ANKRD40 -> Complex 05157.1
BCL10, BIRC3, MIS18BP1, RAB20, MALT1 -> Complex 05158.1
CD36, CROT -> Complex 05159.1
